hanpo-GEM: Phagosome
Organism: Ogataea polymorpha
10 reactions and 15 genes.

1. V-ATPase, Golgi, EC 3.1.-.-, 3.6.3.14
   ATP [cytoplasm] + H+ [cytoplasm] + H2O [cytoplasm] => ADP [cytoplasm] + 2 H+ [Golgi] + phosphate [cytoplasm]
   Genes: Hanpo2_15185 and Hanpo2_13298 and Hanpo2_15287 and Hanpo2_16472 and OLD_sce_YGR020C and Hanpo2_15060 and OLD_sce_YHR039C-A and Hanpo2_94910 and Hanpo2_83418 and (Hanpo2_15710 or Hanpo2_16753) and Hanpo2_16736 and Hanpo2_15287 and OLD_sce_YPR036W
   Evidence: PMID 11278748, 11836511

2. V-ATPase, vacuole, EC 3.1.-.-, 3.6.3.14
   ATP [cytoplasm] + H+ [cytoplasm] + H2O [cytoplasm] => ADP [cytoplasm] + 2 H+ [vacuole] + phosphate [cytoplasm]
   Genes: Hanpo2_15185 and Hanpo2_13298 and Hanpo2_15287 and Hanpo2_16472 and OLD_sce_YGR020C and Hanpo2_15060 and OLD_sce_YHR039C-A and Hanpo2_94910 and Hanpo2_83418 and (Hanpo2_15710 or Hanpo2_16753) and Hanpo2_16736 and Hanpo2_15287 and OLD_sce_YPR036W
   Evidence: PMID 11278748, 11836511

3. phosphatidylinositol 3-kinase (1-16:0, 2-16:1), vacuolar membrane, EC 2.7.1.137, 2.7.11.1
   1-phosphatidyl-1D-myo-inositol (1-16:0, 2-16:1) + ATP => H+ + ADP + 1-phosphatidyl-1D-myo-inositol 3-phosphate (1-16:0, 2-16:1)  (vacuolar membrane)
   Genes: OLD_sce_YBR097W and Hanpo2_93981
   Evidence: PMID 22345606

4. phosphatidylinositol 3-kinase (1-16:1, 2-16:1), vacuolar membrane, EC 2.7.1.137, 2.7.11.1
   ATP + 1-phosphatidyl-1D-myo-inositol (1-16:1, 2-16:1) => H+ + ADP + 1-phosphatidyl-1D-myo-inositol 3-phosphate (1-16:1, 2-16:1)  (vacuolar membrane)
   Genes: OLD_sce_YBR097W and Hanpo2_93981
   Evidence: PMID 22345606

5. phosphatidylinositol 3-kinase (1-18:0, 2-16:1), vacuolar membrane, EC 2.7.1.137, 2.7.11.1
   ATP + 1-phosphatidyl-1D-myo-inositol (1-18:0, 2-16:1) => H+ + ADP + 1-phosphatidyl-1D-myo-inositol 3-phosphate (1-18:0, 2-16:1)  (vacuolar membrane)
   Genes: OLD_sce_YBR097W and Hanpo2_93981
   Evidence: PMID 22345606

6. phosphatidylinositol 3-kinase (1-18:1, 2-16:1), vacuolar membrane, EC 2.7.1.137, 2.7.11.1
   ATP + 1-phosphatidyl-1D-myo-inositol (1-18:1, 2-16:1) => H+ + ADP + 1-phosphatidyl-1D-myo-inositol 3-phosphate (1-18:1, 2-16:1)  (vacuolar membrane)
   Genes: OLD_sce_YBR097W and Hanpo2_93981
   Evidence: PMID 22345606

7. phosphatidylinositol 3-kinase (1-16:0, 2-18:1), vacuolar membrane, EC 2.7.1.137, 2.7.11.1
   ATP + 1-phosphatidyl-1D-myo-inositol (1-16:0, 2-18:1) => H+ + ADP + 1-phosphatidyl-1D-myo-inositol 3-phosphate (1-16:0, 2-18:1)  (vacuolar membrane)
   Genes: OLD_sce_YBR097W and Hanpo2_93981
   Evidence: PMID 22345606

8. phosphatidylinositol 3-kinase (1-16:1, 2-18:1), vacuolar membrane, EC 2.7.1.137, 2.7.11.1
   ATP + 1-phosphatidyl-1D-myo-inositol (1-16:1, 2-18:1) => H+ + ADP + 1-phosphatidyl-1D-myo-inositol 3-phosphate (1-16:1, 2-18:1)  (vacuolar membrane)
   Genes: OLD_sce_YBR097W and Hanpo2_93981
   Evidence: PMID 22345606

9. phosphatidylinositol 3-kinase (1-18:0, 2-18:1), vacuolar membrane, EC 2.7.1.137, 2.7.11.1
   ATP + 1-phosphatidyl-1D-myo-inositol (1-18:0, 2-18:1) => H+ + ADP + 1-phosphatidyl-1D-myo-inositol 3-phosphate (1-18:0, 2-18:1)  (vacuolar membrane)
   Genes: OLD_sce_YBR097W and Hanpo2_93981
   Evidence: PMID 22345606

10. phosphatidylinositol 3-kinase (1-18:1, 2-18:1), vacuolar membrane, EC 2.7.1.137, 2.7.11.1
   ATP + 1-phosphatidyl-1D-myo-inositol (1-18:1, 2-18:1) => H+ + ADP + 1-phosphatidyl-1D-myo-inositol 3-phosphate (1-18:1, 2-18:1)  (vacuolar membrane)
   Genes: OLD_sce_YBR097W and Hanpo2_93981
   Evidence: PMID 22345606